Mur regulon
Azorhizobium caulinodans ORS 571, RegPrecise 3

Biological process: Manganese homeostasis
Effector: Iron ion, (Fe2+)
Regulator family: FUR
Regulator locus tag: AZC_0006
Regulog: Mur - Rhizobiales
Regulator type: Transcription factor
Regulation mode: repressor
Size: 1 genes in 1 operons
Method: comparative genomics reconstruction; positions are relative to the first gene's start codon

Regulated operons:
Operon mntH
  Site: CTTGCAAATCGTTCGCATT at -83 (score 5.4)
  mntH (AZC_3295): Manganese transport protein MntH
